CelR regulon
Vibrio vulnificus CMCP6, RegPrecise 3

Biological process: Cellobiose utilization
Effector: Cellobiose-6-phosphate
Regulator family: LacI
Regulator locus tag: VV1_1487
Regulog: CelR - Vibrionales
Regulator type: Transcription factor
Regulation mode: repressor
Size: 7 genes in 2 operons
Method: comparative genomics reconstruction; positions are relative to the first gene's start codon

Regulated operons:
- celB-celD-celA-bglA-celE-celR. Site: CAATGCAACCGGTTGCGCTT at -127 (score 6.7). Genes: celB (VV1_1482): PTS system, cellobiose-specific IIB component (EC 2.7.1.69); celD (VV1_1483): PTS system, cellobiose-specific IIC component (EC 2.7.1.69); celA (VV1_1484): PTS system, cellobiose-specific IIA component (EC 2.7.1.69); bglA (VV1_1485): 6-phospho-beta-glucosidase (EC 3.2.1.86); celE (VV1_1486): Cellobiose phosphotransferase system YdjC-like protein; celR (VV1_1487): Transcriptional regulator for cellobiose utilization, LacI family.
- celG. Site: AAGCGCAACCGGTTGCATTG at -206 (score 6.6). Genes: celG (VV1_1481): oligosaccharide deacetylase.
